4-Hydroxybenzoate Biosynthesis (MetaCyc pathway class)

ModelSEED biochemistry holds 13 reactions in this class.

Broader classes: Aromatic Compound Biosynthesis

Pathways whose reactions all fall in this class (5):
- 4-hydroxybenzoate biosynthesis I (eukaryotes) (5 reactions)
- 4-hydroxybenzoate biosynthesis II (bacteria) (1 reactions)
- 4-hydroxybenzoate biosynthesis III (plants) (7 reactions)
- 4-hydroxybenzoate biosynthesis IV (plants) (2 reactions)
- 4-hydroxyphenylpyruvate biosynthesis (1 reactions)